Relations of Homo sapiens ITGA2B in PathBank, through Pathway Commons
The pairs below are inferred automatically from reactions and complexes. Any citations are for those, not for the pair itself.

ITGA2B is in a complex with ITGB3 [PMID 8132607, 8663236, 9030514, 9169439, 10429193, 10684262 and 5 more].